Heme O biosynthesis in Leptospira interrogans serogroup Icterohaemorrhagiae serovar Lai (strain 56601)

Class: Porphyrin-containing compound metabolism

Sub-pathway: heme O from protoheme
Step 1 of 1: Protoheme IX farnesyltransferase, gene ctaB (LA_0237), UniProt Q8F9F8, EC 2.5.1.141
  heme b + (2E,6E)-farnesyl diphosphate + H2O = Fe(II)-heme o + diphosphate [RHEA:28070]
  Location: Cell inner membrane; Multi-pass membrane protein
  Function: Converts heme B (protoheme IX) to heme O by substitution of the vinyl group on carbon 2 of heme B porphyrin ring with a hydroxyethyl farnesyl side group.
  Evidence for the pathway: by sequence model
